ATP:3-dehydro-L-gulonate 6-phosphotransferase
KEGG reaction R07127

Equation:
3-Dehydro-L-gulonate + ATP <=> 3-Dehydro-L-gulonate 6-phosphate + ADP

Compounds:
ATP (C00002, C10H16N5O13P3)
ADP (C00008, C10H15N5O10P2)
3-Dehydro-L-gulonate (C00618, C6H10O7)
3-Dehydro-L-gulonate 6-phosphate (C14899, C6H11O10P)

Substrate-product pairs:
ATP / ADP (RC00002)
3-Dehydro-L-gulonate / 3-Dehydro-L-gulonate 6-phosphate (RC00017)

Pathways:
Pentose and glucuronate interconversions (map00040)
Ascorbate and aldarate metabolism (map00053)
Metabolic pathways (map01100)

Enzymes:
L-xylulokinase (EC 2.7.1.53)

Orthologs:
L-xylulokinase (lyxK, K00880): E. coli lyxK

References:
Yew WS and Gerlt JA. Utilization of L-ascorbate by Escherichia coli K-12: assignments of functions to products of the yjf-sga and yia-sgb operons. J Bacteriol 184:302-6 (2002) PMID:11741871
